Ortholog: SUN family beta-glucosidase
KEGG ortholog K01238
Symbol: SUN
EC: 3.2.1.-

Functional classification:
- KEGG Orthology (KO) > Not Included in Pathway or Brite > Unclassified: metabolism > Enzymes with EC numbers

Genes in model organisms:
- Saccharomyces cerevisiae (budding yeast): SIM1, NCA3, UTH1, SUN4
- Schizosaccharomyces pombe (fission yeast): psu2, psu1

References:
- Kuznetsov E et al. SUN family proteins Sun4p, Uth1p and Sim1p are secreted from Saccharomyces cerevisiae and produced dependently on oxygen level. PLoS One 8:e73882 (2013) doi:10.1371/journal.pone.0073882
